EC 3.4.24.79: pappalysin-1 (BRENDA) (part 2 of 2)
Reaction: Cleavage of the Met135-/-Lys bond in insulin-like growth factor binding protein (IGFBP)-4, and the Ser143-/-Lys bond in IGFBP-5

Prinzen, C.; Truembach, D.; Wurst, W.; Endres, K.; Postina, R.; Fahrenholz, F. Differential gene expression in ADAM10 and mutant ADAM10 transgenic mice (2009), BMC Genomics, 10, 66.
Organisms: Homo sapiens, Mus musculus
Source tissue: blood heparin administration is associated with a significant increase in PAPP-A levels, presumably because of the detachment of PAPP-A from the vessel wall [Mus musculus]; blood PAPP-A is markedly elevated in the earliest hours after the onset of symptoms in patients with ST-elevated myocardial infarction treated with heparin and primary percutaneous coronary intervention [Homo sapiens]
Application: molecular biology heparin administration is associated with a significant increase in PAPP-A levels, presumably because of the detachment of PAPP-A from the vessel wall [Mus musculus]
Names used: PAPP-A [Mus musculus, Homo sapiens]; pregnancy-associated plasma protein-A [Mus musculus, Homo sapiens]

Joaquin, C.; Aguilera, E.; Granada, M.L.; Pastor, M.C.; Salinas, I.; Alonso, N.; Sanmarti, A. Effects of GH treatment in GH-deficient adults on adiponectin, leptin and pregnancy-associated plasma protein-A (2008), Eur. J. Endocrinol., 158, 483-490.
Organisms: Homo sapiens
Source tissue: blood
Application: medicine (PAPP-A levels in adults with growth hormone deficiency at baseline and after growth hormone replacement is evaluated: 14 growth hormone deficiency adults are evaluated at baseline and after 1 year of growth hormone therapy. All patients are compared at baseline with 28 age-, sex- and body mass index (BMI)-matched control subjects. At baseline, growth hormone deficiency adults show higher PAPP-A levels and higher leptin, fibrinogen and highly sensitive C-reactive protein values than controls. Therapy with growth hormone reduces PAPP-A and fibrinogen levels while increased BMI and reduced waist-hip ratio are observed)
Names used: PAPP-A; pregnancy-associated plasma protein-A

Pellitero, S.; Reverter, J.; Granada, M.L.; Pizarro, E.; Pastor, M.C.; Tassies, D.; Reverter, J.C.; Salinas, I.; Sanmarti, A. Association of the insulin-growth factor-1 (IGF-1)/pregnancy-associated plasma protein-A (PAPP-A) system and adipocytokine levels with the presence and the morphology of carotid plaques in type 2 diabetes mellitus patients with stable glycemic control (2009), Eur. J. Endocrinol., 160, 925-932.
Organisms: Homo sapiens
Source tissue: blood
Application: medicine (PAPP-A, IGF1, inflammatory markers and adiponectin concentrations in type 2 diabetic patients with and without carotid plaques are compared and the relationship between these serum parameters and ultrasound carotid markers of atherosclerosis is evaluated. 125 consecutive type 2 diabetic patients are examined. Serum PAPP-A and IGF1 do not appear to be useful serum biomarkers for carotid atherosclerosis in type 2 diabetic patients with stable glycemic control, despite scientific evidence of their local role in atherosclerosis)
Names used: pregnancy-associated plasma protein-A

Kagan, K.O.; Wright, D.; Valencia, C.; Maiz, N.; Nicolaides, K.H. Screening for trisomies 21, 18 and 13 by maternal age, fetal nuchal translucency, fetal heart rate, free beta-hCG and pregnancy-associated plasma protein-A (2008), Hum. Reprod., 23, 1968-1975.
Organisms: Homo sapiens
Application: medicine (a prospective screening study for trisomy 21 in singleton pregnancies is carried out by a combination of maternal age, fetal nuchal translucency, free beta-hCG and PAPP-A in a one-stop-clinic for first-trimester assessment of risk at 11-13 weeks of gestation. All three trisomies (13,18 and 21) are associated with increased maternal age, increased fetal nuchal translucency and decreased maternal serum PAPP-A)
Names used: PAPP-A; pregnancy-associated plasma protein-A

Amor, D.J.; Xu, J.X.; Halliday, J.L.; Francis, I.; Healy, D.L.; Breheny, S.; Baker, H.W.; Jaques, A.M. Pregnancies conceived using assisted reproductive technologies (ART) have low levels of pregnancy-associated plasma protein-A (PAPP-A) leading to a high rate of false-positive results in first trimester screening for Down syndrome (2009), Hum. Reprod., 24, 1330-1338.
Organisms: Homo sapiens
Application: medicine (a detailed analysis is performed of first trimester screening results in singleton pregnancies conceived using assisted reproductive technologies and non-assisted reproductive technologies pregnancies. A record linkage study compared outcomes in 1739 assisted reproductive technologies-conceived and 50.253 naturally conceived pregnancies. Assisted reproductive technologies pregnancies have reduced first trimester screening PAPP-A levels leading to an increased likelihood of receiving a false-positive result and having a CVS/amniocentesis. Lower PAPP-A may reflect impairment of early implantation with some forms of assisted reproductive technologies)
Names used: PAPP-A; pregnancy-associated plasma protein-A

Conover, C.A.; Mason, M.A.; Levine, J.A.; Novak, C.M. Metabolic consequences of pregnancy-associated plasma protein-A deficiency in mice: exploring possible relationship to the longevity phenotype (2008), J. Endocrinol., 198, 599-605.
Organisms: Mus musculus
Application: molecular biology (mice born with the deletion of the gene for PAPP-A, a model of reduced local IGF activity, live approximately 30% longer than their wild-type littermates. Food intake, and total energy expenditure and resting energy expenditure as measured by calorimetry are not different between PAPP-A knockout and wild-type mice. There is an increase in spontaneous physical activity in PAPP-A knockout mice. Both wild-type and PAPP-A knockout mice exhibit mild insulin resistance with age. Oral glucose tolerance and insulin sensitivity are not significantly different between the two groups of mice, although there appeared to be a decrease in the average size of the pancreatic islets in PAPP-A knockout mice. Thus, neither reduced rate of living nor altered glucose-insulin homeostasis can be considered key determinants of the enhanced longevity of PAPP-A knockout mice)
Names used: PAPP-A; pregnancy-associated plasma protein-A

Bestwick, J.P.; Huttly, W.J.; Wald, N.J. First trimester Downs syndrome screening marker values and cigarette smoking: new data and a meta-analysis on free beta human chorionic gonadotophin, pregnancy-associated plasma protein-A and nuchal translucency (2008), J. Med. Screen., 15, 204-206.
Organisms: Homo sapiens
Source tissue: blood
Application: medicine (the effect of smoking on three first trimester screening markers for Downs syndrome that constitute the Combined test, namely nuchal translucency (NT), PAPP-A and free beta human chorionic gonadotophin is examined. In addition it is determined which of these markers need to be adjusted for smoking and by how much. The effect of adjusting for smoking on the Combined test is small, with an estimated less than 0.5% increase in the detection rate for a 3% false-positive rate and less than 0.2% decrease in the false-positive rate for an 85% detection rate)
Names used: PAPP-A; pregnancy-associated plasma protein-A

Deveci, K.; Sogut, E.; Evliyaoglu, O.; Duras, N. Pregnancy-associated plasma protein-A and C-reactive protein levels in pre-eclamptic and normotensive pregnant women at third trimester (2009), J. Obstet. Gynaecol. Res., 35, 94-98.
Organisms: Homo sapiens
Source tissue: blood
Application: medicine (levels of PAPP-A and C-reactive protein in pre-eclampsia and their association with the mean arterial blood pressure are determined. 67 women with pre-eclampsia symptoms are matched with 56 normal pregnant controls for gestational age, maternal age and parity. Both of the groups are third trimester. PAPP-A and C-reactive protein are measured in serum. Maternal serum levels of PAPP-A and C-reactive protein are increased in women with pre-eclampsia compared to controls)
Names used: PAPP-A; pregnancy-associated plasma protein-A

Nishizawa, H.; Pryor-Koishi, K.; Suzuki, M.; Kato, T.; Kogo, H.; Sekiya, T.; Kurahashi, H.; Udagawa, Y. Increased levels of pregnancy-associated plasma protein-A2 in the serum of pre-eclamptic patients (2008), Mol. Hum. Reprod., 14, 595-602.
Organisms: Homo sapiens
Source tissue: placenta (PAPP-A and PAPP-A2 mRNA and protein levels are analysed in placenta and maternal sera from women with pre-eclampsia and compared them with samples from uncomplicated pregnancy. PAPP-A2 but not PAPP-A mRNA and protein are elevated in pre-eclamptic placenta); placenta (PAPP-A and PAPP-A2 mRNA and protein levels are analysed in placenta and maternal sera from women with pre-eclampsia and compared them with samples from uncomplicated pregnancy. PAPP-A2 but not PAPP-A mRNA and protein are elevated in pre-eclamptic placenta. PAPP-A2 is normally produced in placental syncytiotrophoblast cells and maternal decidua. PAPP-A2 in syncytiotrophoblast cells is dramatically increased in pre-eclampsia); serum (PAPP-A and PAPP-A2 mRNA and protein levels are analysed in placenta and maternal sera from women with pre-eclampsia and compared them with samples from uncomplicated pregnancy. Maternal serum concentrations of PAPP-A2 but not PAPP-A are significantly elevated in pre-eclampsia as compared with uncomplicated pregnancy)
Names used: PAPP-A; PAPP-A2; pregnancy-associated plasma protein-A; pregnancy-associated plasma protein-A2

Pihl, K.; Larsen, T.; Krebs, L.; Christiansen, M. First trimester maternal serum PAPP-A, beta-hCG and ADAM12 in prediction of small-for-gestational-age fetuses (2008), Prenat. Diagn., 28, 1131-1135.
Organisms: Homo sapiens
Source tissue: blood
Application: medicine (it is examined whether maternal Rhesus status has any effect on the levels of first-trimester markers free beta-human chorionic gonadotropin, PAPP-A and nuchal translucency. First-trimester markers from pregnant women are converted into multiples of medians and corrected for maternal weight, ethnicity, and smoking status. Totally, 15045 normal, singleton pregnancies are retrieved with full records. Maternal Rhesus status does not influence the levels of free beta-human chorionic gonadotropin and PAPP-A in the first trimester of pregnancy in this almost exclusively Caucasian population studied. Therefore, correction for maternal Rhesus status is not suggested)
Names used: PAPP-A; pregnancy-associated plasma protein-A

Kagan, K.O.; Wright, D.; Spencer, K.; Molina, F.S.; Nicolaides, K.H. First-trimester screening for trisomy 21 by free beta-human chorionic gonadotropin and pregnancy-associated plasma protein-A: impact of maternal and pregnancy characteristics (2008), Ultrasound Obstet. Gynecol., 31, 493-502.
Organisms: Homo sapiens
Source tissue: blood
Application: medicine (contribution of maternal variables that influence the measured concentration of free beta-human chorionic gonadotropin and PAPP-A, and the interaction between these covariates, in first-trimester biochemical screening for trisomy 21 are analysed. In a multicenter study of prospective first-trimester biochemical screening for trisomy 21 it is shown that it is essential to adjust the measured values of free beta-human chorionic gonadotropin and PAPP-A for maternal and pregnancy characteristics)
Names used: PAPP-A; pregnancy-associated plasma protein-A

Kagan, K.O.; Wright, D.; Baker, A.; Sahota, D.; Nicolaides, K.H. Screening for trisomy 21 by maternal age, fetal nuchal translucency thickness, free beta-human chorionic gonadotropin and pregnancy-associated plasma protein-A (2008), Ultrasound Obstet. Gynecol., 31, 618-624.
Organisms: Homo sapiens
Source tissue: serum
Application: medicine (the performance of first-trimester combined screening by maternal age, fetal nuchal translucency (NT) thickness and maternal serum free beta-human chorionic gonadotropin and PAPP-A is examined)
Names used: PAPP-A; pregnancy-associated plasma protein-A

Conover, C.A.; Mason, M.A.; Bale, L.K.; Harrington, S.C.; Nyegaard, M.; Oxvig, C.; Overgaard, M.T. Transgenic overexpression of pregnancy-associated plasma protein-A in murine arterial smooth muscle accelerates atherosclerotic lesion development (2010), Am. J. Physiol. Heart Circ. Physiol., 299, H284-H291.
Organisms: Homo sapiens
Protein: PAPPA (Q13219)
Natural substrates and products: inhibitory insulin-like growth factor binding protein-4 + H2O -> ?
Function: physiological function (pregnancy-associated plasma protein-A (PAPP-A) increases local insulin-like growth factor-I bioavailability through cleavage of inhibitory insulin-like growth factor binding protein. Expression of human PAPP-A localized to arterial smooth muscle accelerates lesion progression in a mouse model of atherosclerosis)
Cloning: expressed in mouse arterial smooth muscle cells
Names used: IGFBP-4 protease; PAPP-A; pregnancy-associated plasma protein-A

Wittfooth, S.; Tertti, R.; Lepaentalo, M.; Porela, P.; Qin, Q.P.; Tynjaelae, J.; Inkinen, O.; Perttilae, J.; Airaksinen, K.E.; Pettersson, K. Studies on the effects of heparin products on pregnancy-associated plasma protein A (2011), Clin. Chim. Acta, 412, 376-381.
Organisms: Homo sapiens
Protein: PAPPA (Q13219)
Expression: up-regulated (after intravenous unfractionated heparin and low molecular weight heparin free PAPP-A increases significantly (85 to 310fold from baseline))
Source tissue: atherosclerotic plaque (the enzyme is extracted from plaque tissue samples of endarterectomy and aneurysm patients); serum
Application: medicine (pregnancy-associated plasma protein A is a cardiac risk marker)
Names used: PAPP-A; pregnancy-associated plasma protein A

Boldt, H.B.; Conover, C.A. Overexpression of pregnancy-associated plasma protein-A in ovarian cancer cells promotes tumor growth in vivo (2011), Endocrinology, 152, 1470-1478.
Organisms: Homo sapiens
Protein: PAPPA (Q13219)
Natural substrates and products: insulin-like growth factor binding protein + H2O -> ?
Function: physiological function (pregnancy-associated plasma protein-A (PAPP-A) acts to enhance tumor growth in vivo. Overexpression of PAPP-A favored development of mature tumor vasculature. PAPP-A proteolytic activity enhances the tumorigenic potential of ovarian cancer cells)
Variants: E483Q (he proteolytic activity of the mutant is markedly reduced)
Cloning: expressed in SKOV-3 cells
Names used: PAPP-A; pregnancy-associated plasma protein-A

Gaidamauskas, E.; Gyrup, C.; Boldt, H.; Schack, V.; Overgaard, M.; Laursen, L.; Oxvig, C. IGF dependent modulation of IGF binding protein (IGFBP) proteolysis by pregnancy-associated plasma protein-A (PAPP-A): Multiple PAPP-A-IGFBP interaction sites (2013), Biochim. Biophys. Acta, 1830, 2701-2709.
Organisms: Homo sapiens
Protein: PAPPA (Q13219)
Natural substrates and products: insulin-like growth factor-binding protein-4 + H2O -> ?; insulin-like growth factor-binding protein-5 + H2O -> ?
Variants: E483Q (active-site mutant)
Subunits: dimer
Molecular weight: 400000 Da
Names used: PAPP-A; pappalysin-1; pregnancy-associated plasma protein-A

Jespersen, C.; Vestergaard, K.; Schou, M.; Teisner, B.; Iversen, K. The effect of heparin on pregnancy associated plasma protein-A concentration in healthy, non-pregnant individuals (2015), Clin. Biochem., 48, 75.
Organisms: Homo sapiens
Protein: PAPPA (Q13219)
Expression: up-regulated (injection of heparin (5000 IU) elicits increase in enzyme concentrations)
Source tissue: blood
Names used: PAPP-A; pregnancy associated plasma protein-A

Delia, P.; Marzioni, D.; Castellucci, M.; Mocci, C.; Pala, A. Homodimeric pregnancy-associated plasma protein-A in normal human placenta of first and third trimester of pregnancy: Biochemical and morphological observations (2012), Placenta, 33, 942-945.
Organisms: Homo sapiens
Protein: PAPPA (Q13219)
Source tissue: placenta
Names used: PAPP-A; pregnancy-associated plasma protein-A

Pan, H.; Hanada, S.; Zhao, J.; Mao, L.; Ma, M. Protein secretion is required for pregnancy-associated plasma protein-A to promote lung cancer growth in vivo (2012), PLoS ONE, 7, e48799.
Organisms: Homo sapiens
Protein: PAPPA (Q13219)
Natural substrates and products: insulin-like growth factor-binding protein-4 + H2O -> ?
Function: malfunction (down-regulation of enzyme expression and secretion decreases tumor growth after implanted in vivo); physiological function (protein secretion is required for pregnancy-associated plasma protein-A to promote lung cancer growth and progression in vivo)
Source tissue: A-549 cell; Calu-1 cell; lung cancer cell; the enzyme is not detected in bronchial epithelial cells; NCI-H1299 cell; NCI-H1744 cell; NCI-H1792 cell; NCI-H460 cell; NCI-H522 cell; NCI-H596 cell
Names used: PAPPA; pregnancy-associated plasma protein-A

Conover, C. Key questions and answers about pregnancy-associated plasma protein-A (2012), Trends Endocrinol. Metab., 23, 242-249.
Organisms: Homo sapiens
Protein: PAPPA (Q13219)
Natural substrates and products: insulin-like growth factor-binding protein-2 + H2O -> ?; insulin-like growth factor-binding protein-4 + H2O -> ?; insulin-like growth factor-binding protein-5 + H2O -> ?
Metals and ions: Zn2+ (zinc metalloproteinase)
Function: malfunction (enzyme concentrations are reduced in the first trimester of pregnancies affected by fetal Down's syndrome); physiological function (the enzyme can act as an autocrine/paracrine regulator of insulin-like growth factor action)
Expression: down-regulated (enzyme concentrations are reduced in the first trimester of pregnancies affected by fetal Down's syndrome. interferon-gamma decreases enzyme expression in human fibroblasts); up-regulated (enzyme expression in cultured human dermal fibroblasts, human coronary artery endothelial, osteoblasts, and smooth muscle cells is stimulated by tumor necrosis factor-alpha, interleukin-1beta, interleukin-4, and transforming growth factor-beta. Enzyme expression is upregulated in response to acute injury. Gene expression is induced by forskolin and prostaglandin E2 in human osteoblasts, by bone morphogenic protein-2 in human mesenchymal stem cells, and by follicle-stimulating hormone in bovine granulosa cells in culture)
Localisation: cell surface
Source tissue: blood; placenta (placental syncytiotrophoblast); syncytiotrophoblast
Names used: PAPP-A; pregnancy-associated plasma protein-A

Harstad, S.; Conover, C. Tissue-specific changes in pregnancy associated plasma protein-A expression with age in mice (2014), Exp. Gerontol., 57, 13-17 .
Organisms: Mus musculus
Protein: Pappa (Q8R4K8)
Natural substrates and products: insulin-like growth factor binding protein-4 + H2O -> ?; insulin-like growth factor binding protein-5 + H2O -> ?
Metals and ions: Zn2+ (zinc metalloproteinase)
Expression: down-regulated (enzyme expression significantly decreases with age in bone and skeletal muscle); up-regulated (enzyme expression significantly increases with age in kidney, brain and gonads)
Source tissue: abdominal adipose tissue (highest expression); bone; brain; gonad; kidney; not expressed in liver; skeletal muscle; subcutaneous adipose tissue; thymus; tibia
Names used: PAPP-A; pregnancy associated plasma protein-A

Jepsen, M.R.; Kloverpris, S.; Botkjaer, J.A.; Wissing, M.L.; Andersen, C.Y.; Oxvig, C. The proteolytic activity of pregnancy-associated plasma protein-A is potentially regulated by stanniocalcin-1 and -2 during human ovarian follicle development (2016), Hum. Reprod., 31, 866-874 .
Organisms: Homo sapiens
Protein: PAPPA (Q13219)
Natural substrates and products: insulin-like growth factor binding protein-4 + H2O -> ?
Metals and ions: Ca2+ (1 mM used in assay conditions)
Inhibitors (-): stanniocalcin 1; stanniocalcin 2
Expression: up-regulated (the concentration of enzyme antigen in follicular fluid increases upon stimulation of ovulation with human chorionic gonadotrophin, but at the same time the enzyme activity is decreased)
Source tissue: follicular fluid; ovary
Names used: PAPP-A; pregnancy-associated plasma protein-A

Kloverpris, S.; Mikkelsen, J.H.; Pedersen, J.H.; Jepsen, M.R.; Laursen, L.S.; Petersen, S.V.; Oxvig, C. Stanniocalcin-1 potently inhibits the proteolytic activity of the metalloproteinase pregnancy-associated plasma protein-A (2015), J. Biol. Chem., 290, 21915-21924 .
Organisms: Homo sapiens
Protein: PAPPA (Q13219)
Natural substrates and products: insulin-like growth factor binding protein-2 + H2O -> ?; insulin-like growth factor binding protein-4 + H2O -> ?; insulin-like growth factor binding protein-5 + H2O -> ?
Inhibitors (-): stanniocalcin-1; stanniocalcin-2
Ki: 0.000000068 mM for stanniocalcin-1 (isoform PAPP-A, at pH 7.5 and 37°C)
Source tissue: HEK-293 cell
Names used: PAPP-A (isoform); PAPP-A2 (isoform); pregnancy-associated plasma protein-A

Espelund, U.S.; Bjerre, M.; Hjortebjerg, R.; Rasmussen, T.R.; Lundby, A.; Hoeflich, A.; Folkersen, B.H.; Oxvig, C.; Frystyk, J. Insulin-like growth factor bioactivity, stanniocalcin-2, pregnancy-associated plasma protein-A, and IGF-binding protein-4 in pleural fluid and serum from patients with pulmonary disease (2017), J. Clin. Endocrinol. Metab., 102, 3526-3534 .
Organisms: Homo sapiens
Protein: PAPPA (Q13219)
Natural substrates and products: insulin-like growth factor binding protein-4 + H2O -> ?
Inhibitors (-): stanniocalcin-2
Source tissue: blood serum; pleural fluid
Names used: PAPP-A; pregnancy-associated plasma protein-A

Cirillo, P.; Conte, S.; Pellegrino, G.; Ziviello, F.; Barra, G.; De Palma, R.; Leonardi, A.; Trimarco, B. Pregnancy-associated plasma protein-A promotes TF procoagulant activity in human endothelial cells by Akt-NF-kappaB axis (2016), J. Thromb. Thrombolysis, 42, 225-232 .
Organisms: Homo sapiens
Protein: PAPPA (Q13219)
Natural substrates and products: insulin-like growth factor binding protein-4 + H2O -> ?
Metals and ions: Zn2+ (dependent on)
Function: physiological function (the enzyme induces tissue factor expression in epithelial cells through the activation of Akt/nuclear factor-kappaB axis)
Expression: up-regulated (enzyme blood plasma levels are elevated in patients with acute coronary syndrome)
Source tissue: blood plasma; endothelial cell; HUVEC cell
Names used: PAPP-A; pregnancy-associated plasma protein-A